Relations of Homo sapiens AKT1 in Comparative Toxicogenomics Database, through Pathway Commons (part 2 of 2)
Gene-to-gene relations here were derived automatically, often by joining two papers through a shared chemical. They need not mean that one gene acts on the other.

AKT1 is affected by PhIP [PMID 37005939]; Piplartine [PMID 29109039]; Plantamajoside [PMID 35350904]; Resveratrol [PMID 15829497, 15925284, 16162502, 16343977, 16626303, 16731767 and 43 more]; Rosiglitazone [PMID 16204373, 16425225, 16775433, 17506947, 21333731, 21847688 and 3 more]; SB 203580 [PMID 10998351, 11788791, 15980035, 17341418, 17640974, 27032576 and 1 more]; SR 144528 [PMID 12834810, 30733293]; SU5402 [PMID 15631803]; Schizandrin A [PMID 32057180]; Selenium [PMID 17339365, 19244175]; Shikonin [PMID 24463199, 28684144]; Sinomenine [PMID 37436133]; TDZD-8 [PMID 24824809]; Temsirolimus [PMID 24392034]; Terfenadine [PMID 19289568]; Tetrachlorobisphenol A [PMID 33582643, 36190352]; Thiorphan [PMID 3481337, 3519939, 16085334, 16405511]; Tryptanthrine [PMID 26341616]; Tylophorine [PMID 19284764]; U-73122 [PMID 15177934]; U0126 [PMID 10998351, 15177934, 15919668, 16211241, 16499871, 17341418 and 6 more]; Vincristine [PMID 16740780]; Vitamin E [PMID 19244175]; Y-27632 [PMID 17322126]; ZSTK-474 [PMID 21882832, 23873848].
AKT1 is affected by Zinc deficiency [PMID 15980035, 16973122, 17513037, 19071009, 19913001, 22317921 and 1 more]; [6]-Shogaol [PMID 36341865]; abamectin [PMID 30958899]; acetylsalicylic acid [PMID 19908241, 20116423, 20457246, 21617849]; acrolein [PMID 19596284, 26262998]; actinomycin D; afimoxifene [PMID 19549922]; aflatoxin B1 [PMID 26084420, 30157460]; aflatoxin M1 [PMID 30928695]; agmatine [PMID 35747990]; alcohol [PMID 24300283]; all-trans-retinoic acid [PMID 16043647, 16288212, 16456186, 16617325, 17259349, 17293044 and 4 more]; allyl isothiocyanate [PMID 37318315]; alpha phellandrene [PMID 25649747]; alpha-mangostin [PMID 23954321, 30502394]; alvocidib [PMID 15039284]; amidotrizoic acid [PMID 25603236]; amiloride [PMID 15607733, 16059913]; amiodarone [PMID 23912912, 26515726]; anethole [PMID 21212515]; anthra[1,9-cd]pyrazol-6(2H)-one [PMID 17341418, 20534739, 22020565, 22696236, 25939952, 28087840]; antimycin A [PMID 33512557]; apigenin [PMID 15947208, 19885610]; apocynin [PMID 26514923]; arecoline [PMID 30910432].
AKT1 is affected by aristolochic acids [PMID 26136230]; arsenic trichloride [PMID 22696236, 25944616]; arsenite(3-) [PMID 11788791, 12640124, 14971644, 18585952, 20377179, 20835880 and 6 more]; aspartame [PMID 33992720]; astilbin [PMID 29471006]; atorvastatin [PMID 18172863, 29630879]; atrazine [PMID 18461179, 22378314, 27431321]; aucubin [PMID 29408431]; avermectin [PMID 33381906]; azathioprine [PMID 23958494]; azoxystrobin [PMID 32339800]; baicalein [PMID 18025287, 22820424, 36988316, 38230788]; bazedoxifene [PMID 35007301]; belinostat [PMID 23671600]; benzo[a]pyrene [PMID 19181443, 20106945, 24431215, 24685774, 27901495, 28329817 and 5 more]; benzo[a]pyrene diol epoxide I [PMID 19801633, 22457794, 24431215, 28529061, 30011042]; benzo[e]pyrene [PMID 30157460]; benzophenanthridine [PMID 23117580]; benzyl isothiocyanate [PMID 31587482]; berberine [PMID 23954465, 33325633]; beta-carotene [PMID 26733226]; beta-cyclodextrin [PMID 12614848]; betalain [PMID 33522684]; betulin [PMID 32190974]; betulinic acid [PMID 16077934].
AKT1 is affected by bicalutamide [PMID 17325745]; bilirubin IXalpha [PMID 18215737]; biliverdin [PMID 18215737]; birabresib [PMID 33806232]; bis(2-ethylhexyl) phthalate [PMID 19956873, 22610992, 23793038, 24804967, 25280772, 30543897 and 6 more]; bisdemethoxycurcumin [PMID 35735092, 35752269]; bisphenol A [PMID 15659569, 18767177, 19956873, 20096755, 20219716, 21890461 and 37 more]; bortezomib [PMID 15039284, 15781649, 16118318, 16985072, 18445700, 18701494 and 4 more]; bufalin [PMID 23949904]; butan-1-ol [PMID 15919668, 16236484, 29432896]; butein [PMID 20696233, 35130734]; butyric acid [PMID 28600122]; cadmium atom [PMID 14499349, 17125913, 22884995, 24449419, 26187450, 26514923 and 4 more]; cadmium dichloride [PMID 17125913, 18021293, 19233221, 21195169, 21544200, 21933187 and 9 more]; caffeine [PMID 15126379, 18201823, 21081844, 21561856]; calcidiol [PMID 34255241]; calcitriol [PMID 15879110]; calyculin a [PMID 18790744]; camptothecin [PMID 24095863, 30851366, 36394428]; candoxatrilat [PMID 16085334, 18084312]; cannabidiol [PMID 26504004, 27932991, 28025562, 28392768, 30713602, 31801206 and 6 more]; cantharidin [PMID 27113412]; capivasertib [PMID 26853465]; capsaicin [PMID 17084039, 17979524, 19059400, 19139269, 20619260, 21462327 and 2 more]; capsazepine [PMID 19059400].
AKT1 is affected by carbamazepine [PMID 24752500]; carbon monoxide [PMID 18215737]; carnosic acid [PMID 25178877, 25271104]; caryophyllene [PMID 34318533]; celastrol [PMID 21466843, 31715269]; celecoxib [PMID 10753955, 12000750, 12464646, 14654083, 15499625, 15570007 and 6 more]; ceric oxide [PMID 24821434]; ceritinib [PMID 35803438]; chelator [PMID 30911355]; chitosan [PMID 36706893]; chloroquine [PMID 24990399, 27180204, 32060308]; cholesterol [PMID 19672739]; chromium(6+) [PMID 19377290, 25448439]; chromones [PMID 16789737]; chrysin [PMID 16215670, 18455702, 24122885, 30578657]; chrysophanol [PMID 30300626]; cilostazol [PMID 12807996, 15978173, 18556572, 35920412]; cinnamaldehyde [PMID 21469739]; ciprofloxacin [PMID 26947806]; cisplatin [PMID 14755253, 15981204, 16082193, 21074548, 21092744, 21266360 and 10 more]; clozapine [PMID 19440698]; cobalt dichloride [PMID 19320972, 27297870]; colistin [PMID 28465020, 35378205]; copanlisib [PMID 31445927]; copper(I) chloride [PMID 16789737].
AKT1 is affected by copper(II) sulfate [PMID 15001399, 16973122, 24933099]; coptisine [PMID 30472432]; cordycepin [PMID 33948356]; corilagin [PMID 35084093]; coumarin [PMID 32578917]; cremastranone [PMID 24752613]; crizotinib [PMID 22553343, 22729845]; crocidolite asbestos [PMID 17191120, 17322126]; cucurbitacin E [PMID 27106530]; curcumin [PMID 16023083, 16219905, 17289836, 17291458, 17332930, 17535857 and 22 more]; cycloheximide [PMID 28634229]; cyclosporin A [PMID 20106945, 25562108]; cyfluthrin [PMID 31330490]; cypermethrin [PMID 27704156]; dactolisib [PMID 19435893, 21464613, 22415236, 22949526, 23151917, 24758408 and 1 more]; daunorubicin [PMID 22252735, 34963561]; deguelin [PMID 16288123, 17015749, 18593368, 19139008, 19336726, 25322282 and 2 more]; demethoxycurcumin [PMID 35752269]; demethoxyfumitremorgin C [PMID 28359723]; deoxynivalenol [PMID 35090964]; desferrioxamine B [PMID 35690295]; dexamethasone [PMID 15187100, 15576458, 18467435, 20181797, 22733784, 23111315 and 3 more]; diallyl disulfide [PMID 23663050]; diallyl trisulfide [PMID 19823037, 22020565, 23663050, 23754639, 24415872, 24489685 and 1 more]; dibenziodolium [PMID 26514923].
AKT1 is affected by dibutyl phthalate [PMID 22552774]; diclofenac [PMID 24752500]; dieckol [PMID 31291034, 36683349]; dihydro-beta-erythroidine [PMID 12511591]; dihydromyricetin [PMID 36807944]; dimethylarsinic acid [PMID 23192986]; dioscin [PMID 25111127, 29990575, 35481609]; diosgenin [PMID 16331273]; dioxygen [PMID 19587783, 20153296, 23036488, 23144690, 23452621, 23728938 and 9 more]; disodium selenite [PMID 12896980, 15845651, 16705456, 31419397]; divinyl sulfone [PMID 24875536]; docosahexaenoic acid [PMID 17077332, 27041074]; dorsomorphin [PMID 23111315, 23466342, 35747990]; doxorubicin [PMID 15494689, 15613977, 16168102, 16438844, 16740780, 16825486 and 25 more]; eckol [PMID 21514314]; ellagic acid [PMID 26986492]; embelin [PMID 24694877]; emodin [PMID 16045814, 17077332, 23848338, 27032576]; endosulfan [PMID 25199686, 32044604]; equol [PMID 16840783]; erlotinib hydrochloride [PMID 30623574]; esculetin [PMID 24995577]; estrone [PMID 21767602]; ethanol [PMID 18295389, 22459179, 26220687, 28962519, 29432896, 29524503 and 2 more]; ethyl trans-caffeate [PMID 24892518].
AKT1 is affected by etoposide [PMID 17935137, 23396362, 27769712]; everolimus [PMID 16033851, 22885370, 23300809, 28711525]; fenpyroximate [PMID 33512557]; fenvalerate [PMID 28949029]; ferric ammonium citrate [PMID 32283200]; filipin III [PMID 12614848]; fingolimod hydrochloride [PMID 25939952]; fisetin [PMID 20153296]; flavokawain B [PMID 30025493]; fluorometholone [PMID 35264022]; flutamide [PMID 20048160]; folic acid [PMID 26974319, 27113042]; formaldehyde [PMID 30600586, 36534342]; formononetin [PMID 34077701]; frenolicin B; fucoxanthin [PMID 35266250]; fulvestrant [PMID 16168102, 17125913, 18767177, 19781563, 19956873, 21884717 and 6 more]; furazolidone [PMID 26687534]; gadodiamide [PMID 19561517]; galangin [PMID 18455702]; gallic acid [PMID 22387266, 23153558, 26530725, 27087131, 29061316]; gallocatechin [PMID 29061316]; garcinol [PMID 16052481]; gefitinib [PMID 17805209, 19233551, 24568969, 27087131, 28942004, 30993382 and 1 more]; geldanamycin [PMID 15781649, 17293044, 19167484, 24211270, 24450340].
AKT1 is affected by gemcitabine [PMID 29782821]; genistein [PMID 15829497, 19038232, 21078540, 23452621, 23933164, 24299158 and 2 more]; gingerol [PMID 27451028]; ginkgolide B [PMID 19464278]; ginsenoside Rb1 [PMID 19781563]; ginsenoside Rg1 [PMID 34783124]; glutathione [PMID 17640567, 24015256]; glycerol 2-phosphate [PMID 23111315]; hellebrigenin [PMID 24954031]; hemin [PMID 18215737]; hexadecanoic acid [PMID 22683933, 22819839, 25109277, 30362509, 32283200, 33736254 and 1 more]; hexanone [PMID 14757120]; hydrogen peroxide [PMID 12472888, 15123721, 15705590, 16249675, 17045724, 17302912 and 28 more]; hydroquinone [PMID 37148176]; hydroquinone O-beta-D-glucopyranoside [PMID 17103032]; icariside II [PMID 25119583]; idelalisib [PMID 23676220, 31445927]; imatinib methanesulfonate [PMID 12032135, 15786421, 16740780, 17129604, 19208803, 29552859 and 1 more]; imiquimod [PMID 24990399, 29402411]; indole-3-methanol [PMID 29992829]; indometacin [PMID 17341418, 17654042]; iodixanol [PMID 34774977]; ionomycin [PMID 22317921, 28634229]; isoliquiritigenin [PMID 23747687, 25094029]; isoorientin [PMID 24374571].
AKT1 is affected by isovitexin 8-C-beta-glucoside [PMID 21803027, 30496626, 30609689]; ivermectin [PMID 32959892]; kaempferol [PMID 19244381, 20438634]; kahweol [PMID 30205135]; kojic acid [PMID 16595896]; lactacystin [PMID 33256086]; lapatinib [PMID 15665275, 16091755, 19435893, 19509167, 20701607, 29387217 and 2 more]; lead diacetate [PMID 24530660, 26542248, 26797587]; lead(0) [PMID 32976933, 37269892]; leptomycin B [PMID 28942004, 36534342]; leukotriene B4 [PMID 23747687]; leupeptin [PMID 21818627]; leuprolide [PMID 17143537]; licoricidin [PMID 29782821]; linalool [PMID 19922762]; lipopolysaccharide [PMID 16724238, 16899239, 17172471, 18047562, 18683823, 18720166 and 19 more]; liraglutide [PMID 31173752]; lithium chloride [PMID 22820424]; loliolide [PMID 30231594, 31601058]; lonafarnib [PMID 16118318]; lonidamine [PMID 20605902, 21889928]; lovastatin [PMID 16425225, 17472962, 19760159, 20578043]; luteolin [PMID 19344998, 20153296, 22926442, 25448439, 27474067, 38230768]; luteolin 7-O-beta-D-glucoside [PMID 31157476, 34165247]; lycopene [PMID 17337101].
AKT1 is affected by lysophosphatidic acid [PMID 14769825, 17550345, 20103642]; maleate [PMID 21976531]; mangiferin [PMID 22465218]; masoprocol [PMID 19503098]; melatonin [PMID 18078454, 31330490]; melittin [PMID 22926441]; meloxicam [PMID 35920412]; meso-dihydroguaiaretic acid [PMID 37879505]; metformin [PMID 16385087, 21664031, 25412314, 26835874, 29309887, 30914352 and 3 more]; methamphetamine [PMID 31270305]; methapyrilene [PMID 30157460]; methimazole [PMID 29990518]; methotrexate [PMID 21678067]; methyl caffeate [PMID 25481497]; methylarsonic acid [PMID 23192986]; methylarsonous acid [PMID 20045430]; methylglyoxal [PMID 22917016]; methyllycaconitine [PMID 12511591, 24012499]; mevalonic acid [PMID 17322126]; miconazole [PMID 32981224]; microcystin-LR [PMID 26506538, 29777831, 31714646, 32073747, 33078829, 36288207]; mitomycin C [PMID 16186332]; momelotinib [PMID 27470402]; mono(2-ethylhexyl) phthalate [PMID 34910997]; monodansylcadaverine [PMID 16170020].
AKT1 is affected by morin [PMID 28689916]; morphine [PMID 19239323]; morpholines [PMID 24875536]; morusin [PMID 33035517]; mycophenolic acid [PMID 21396949]; myo-inositol hexakisphosphate [PMID 15868430]; nickel atom [PMID 30724446]; nickel dichloride [PMID 14729612, 21837363, 25614230]; niclosamide [PMID 20215516, 26792726, 29843133]; nifedipine [PMID 20530298, 20562903]; nitroprusside [PMID 18276108, 30296409]; nobiletin [PMID 29687528]; novobiocin [PMID 20711301]; nystatin [PMID 12614848]; o-anisidine [PMID 28089782]; obeticholic acid [PMID 27939613, 35267068]; ochratoxin A [PMID 23172667, 25002221, 31154016]; okadaic acid [PMID 16059913, 19261616, 21655183]; olanzapine [PMID 19440698]; olaparib [PMID 30296409]; oleanolic acid [PMID 26612655, 35690101]; oleic acid [PMID 25536389]; oligopeptide [PMID 24875536]; omacetaxine mepesuccinate [PMID 31726078]; omapatrilat [PMID 18084312].
AKT1 is affected by omipalisib [PMID 22733540]; organoselenium compound [PMID 25167922]; orlistat [PMID 32045588]; orotic acid [PMID 25601987]; osimertinib [PMID 30145802, 30623574, 30993382, 36807944]; osthole [PMID 31870840]; oxaliplatin [PMID 18790786, 19147571]; ozone [PMID 19536146, 32992648, 35430440]; paclitaxel [PMID 16211241, 17404021, 18516295, 19426673, 23956100, 27769712 and 2 more]; palbociclib [PMID 23676220, 24986516]; palmitoyl glycerol [PMID 37466199]; panobinostat [PMID 18445700]; paraquat [PMID 16797015, 28428137, 30744607, 31966674, 34863858, 36394833]; patulin [PMID 29604266]; paxilline [PMID 12807996]; pepstatin A [PMID 17699715]; perfluorodecanoic acid [PMID 19135466]; perifosine [PMID 15781658, 30265530, 31445927]; phenethyl caffeate [PMID 32125059]; phenol red [PMID 17203231]; phloretin [PMID 34896434]; phloroglucinol [PMID 23178381]; phorbol 13-acetate 12-myristate [PMID 20172950, 20438634, 22465218, 25590691, 25866363, 30590137 and 1 more]; phosphate [PMID 16763222, 20048160, 23308213]; phosphonoformic acid [PMID 23308213].
AKT1 is affected by phosphoramidon [PMID 15177934]; picoxystrobin [PMID 33512557]; picropodophyllotoxin [PMID 25118938]; platycodin D [PMID 18093727, 24048756, 25250884, 25532840, 26078792, 29552859]; plerixafor [PMID 18660423]; plitidepsin [PMID 18089842]; plumbagin [PMID 20028456, 36336213]; polychlorobiphenyl [PMID 24361488, 24960055]; ponatinib [PMID 25053825, 25304212]; potassium dichromate [PMID 23718831]; prilocaine [PMID 37561044]; procaine [PMID 32061592]; procyanidin B2 [PMID 21945981]; progesterone [PMID 15358673, 28324061]; propazine [PMID 27431321]; propofol [PMID 35238236]; propranolol [PMID 30130526, 31838054]; prostaglandin E2 [PMID 17805209, 23747687, 25094029, 30884126]; pterostilbene [PMID 20152895, 24154491, 31139082]; puerarin [PMID 21884717]; pyocyanine [PMID 24015256]; pyrethrins [PMID 35321623]; pyrrolidine dithiocarbamate [PMID 24431215]; pyrvinium [PMID 27542212]; quartz [PMID 35499148].
AKT1 is affected by quercetin [PMID 12653748, 12888923, 14688022, 14715546, 15741050, 15829497 and 30 more]; quercetin 4'-O-beta-D-glucopyranoside [PMID 32602595]; quizartinib [PMID 25053825]; radioopaque medium [PMID 25603236]; raloxifene hydrochloride [PMID 15590986, 15876410, 16798746, 17348974, 25537862, 35007301]; reparixin [PMID 33396024]; resorcinol [PMID 26262998]; ribavirin [PMID 29112301]; rigosertib [PMID 19198627, 22351695, 23873848, 25316768, 25472472, 25580850]; rimonabant [PMID 12834810]; romidepsin [PMID 27634878]; rotenone [PMID 25433145, 28245986, 29174113, 33512557, 34182063, 35833337 and 2 more]; rottlerin [PMID 15177934, 19393235, 22902833]; rubimaillin [PMID 23466342]; ruthenium atom [PMID 34896434]; saponin [PMID 16113053, 28088315]; sclareol [PMID 33164868]; silicon dioxide [PMID 34973136]; simazine [PMID 27431321]; simvastatin [PMID 12438947, 17335931, 18031796, 20060890, 20464445, 20562903 and 7 more]; sirolimus [PMID 18622747, 19176369, 21092744, 21976531, 23000059, 24304514 and 6 more]; sodium arsenite [PMID 12482858, 12529330, 12614848, 12760830, 15028728, 16166651 and 20 more]; sodium dichromate [PMID 12760830, 22155349]; sodium fluoride [PMID 21708216, 34536393]; solasodine [PMID 28283413].
AKT1 is affected by sorafenib [PMID 16985072, 21858812, 23036488, 36565974]; sphingosine 1-phosphate [PMID 14657000, 16365044, 16527273]; stattic [PMID 23255093]; staurosporine [PMID 15177934]; stilbenoid [PMID 18449500]; sulforaphane [PMID 15896333, 17942926, 29407470, 30965051]; sulindac [PMID 18924134]; syringic acid [PMID 33548266, 33759321]; tamoxifen [PMID 19549922, 20372086, 20549698, 22046442, 23921149]; tanespimycin [PMID 16923571, 17157164, 18566239, 22810956, 26504004]; taraxasterol [PMID 35128947]; taurine [PMID 30362509]; tebufenpyrad [PMID 33512557]; temozolomide [PMID 31758290]; tephrosin [PMID 20056314]; terbutylazine [PMID 27431321]; teriflunomide [PMID 19174558]; terpinolene [PMID 22740904]; tert-butyl hydroperoxide [PMID 29128606, 35690295]; testosterone [PMID 16410299, 17303658, 20048160, 21632903, 26437446, 26492952]; testosterone enanthate [PMID 17440010, 36015278]; tetrathiomolybdate(2-) [PMID 37290678]; thalidomide [PMID 15067094, 15858615]; thapsigargin [PMID 15339911, 22378314, 25398788]; thifluzamide [PMID 33512557].
AKT1 is affected by thymoquinone [PMID 31298468]; tipifarnib [PMID 22315502]; titanium dioxide [PMID 23380242, 31068539]; trametinib [PMID 22733540]; trichloroethene [PMID 34233590, 34896440]; trichostatin A [PMID 15781658, 26509796]; triciribine [PMID 20857426]; triphenyltin analog [PMID 31765896]; triptonide [PMID 28666825]; tris(2-chloroethyl) phosphate [PMID 26378621]; troglitazone [PMID 19908241]; trovafloxacin [PMID 33609687]; tunicamycin [PMID 22378314, 24680926, 25398788, 36640941]; tyrphostin AG 1478 [PMID 11309286, 15177934, 24015256, 25118938]; ursodeoxycholic acid [PMID 19073151]; ursolic acid [PMID 19344998, 24802810]; usnic acid [PMID 25078063]; valproic acid [PMID 19440698, 29154799, 29501571, 32445665]; vandetanib [PMID 23799852]; vanillic acid [PMID 36764371]; veliparib [PMID 30296409]; vemurafenib [PMID 27169980]; vinclozolin [PMID 36498866]; vorinostat [PMID 15781658, 16144943, 20543569, 21472287]; wortmannin [PMID 11788791, 11931710, 12032135, 12482858, 12556562, 12614848 and 55 more].
AKT1 is affected by xanthohumol [PMID 35229981, 35259468]; zearalenone [PMID 32119988, 35090964]; zinc oxide [PMID 24374571, 24614525]; zinc sulfate [PMID 15355987, 16224792, 16973122, 19946718, 20100827]; zingerone [PMID 32905641]; zoledronic acid [PMID 19530242].
AKT1 is in a complex with ATF4; ATM; FLNA; GSK3B; HK2; IKBKG; IRS1; MAPK8IP1; MTOR; NQO2 [PMID 24968355]; PDK1; PPP2CA.